Regulator: HERC2
Type: protein
Organism: Homo sapiens
Identifier: O95714
Protein name: E3 ubiquitin-protein ligase HERC2

Targets:
HERC2 destabilizes NEURL4 by polyubiquitination. PMID 22261722
HERC2 destabilizes USP20 by polyubiquitination. PMID 25355518
HERC2 destabilizes BRCA1 by ubiquitination. PMID 20631078
HERC2 down-regulates the quantity of USP20 by ubiquitination. PMID 25326330
HERC2 down-regulates XPA by ubiquitination. PMID 20304803